Cadmium (part 3 of 30)
Mus musculus, Comparative Toxicogenomics Database, MeSH D002104

- [Cadmium Chloride results in increased abundance of Cadmium] which results in increased expression of ARMCX1 mRNA (PMID 37236586)
- [Cadmium Chloride results in increased abundance of Cadmium] which results in decreased expression of ARMT1 mRNA (PMID 37236586)
- [6-formylindolo(3,2-b)carbazole co-treated with Cadmium] results in increased expression of ARNT mRNA (PMID 29808276)
- [Cadmium Chloride results in increased abundance of Cadmium] which results in increased expression of ARRDC2 mRNA (PMID 37236586)
- [Cadmium Chloride results in increased abundance of Cadmium] which results in increased expression of ARSB mRNA (PMID 37236586)
- [Cadmium Chloride results in increased abundance of Cadmium] which affects the expression of ARTN mRNA (PMID 28111341)
- [Tetradecanoylphorbol Acetate co-treated with [Cadmium Chloride results in increased abundance of Cadmium]] affects the expression of ARXES2 mRNA (PMID 31904401)
- [Cadmium Chloride results in increased abundance of Cadmium] which results in increased expression of ASAP1 mRNA (PMID 37236586)
- [Cadmium Chloride results in increased abundance of Cadmium] which results in decreased expression of ASAP2 mRNA (PMID 28111341, 37236586, 37325564)
- [Cadmium Chloride results in increased abundance of Cadmium] which results in decreased expression of ASAP3 mRNA (PMID 37325564)
- [Cadmium Chloride results in increased abundance of Cadmium] which affects the expression of ASB1 mRNA (PMID 37236586)
- [Cadmium Chloride results in increased abundance of Cadmium] which results in decreased expression of ASB13 mRNA (PMID 37236586)
- [Cadmium Chloride results in increased abundance of Cadmium] which results in decreased expression of ASB17 mRNA (PMID 28111341)
- [Cadmium Chloride results in increased abundance of Cadmium] which results in increased expression of ASB3 mRNA (PMID 37236586)
- [Cadmium Chloride results in increased abundance of Cadmium] which results in increased expression of ASGR2 mRNA (PMID 37236586)
- [Cadmium Chloride results in increased abundance of Cadmium] which results in decreased expression of ASH1L mRNA (PMID 37236586)
- [Cadmium Chloride results in increased abundance of Cadmium] which results in increased expression of ASIC2 mRNA (PMID 37325564)
- [Cadmium Chloride results in increased abundance of Cadmium] which results in increased expression of ASNSD1 mRNA (PMID 37236586)
- [Cadmium Chloride results in increased abundance of Cadmium] which results in increased expression of ASPA mRNA (PMID 37236586)
- [Cadmium Chloride results in increased abundance of Cadmium] which results in increased expression of ASPG mRNA (PMID 37236586)
- [Cadmium Chloride results in increased abundance of Cadmium] which results in decreased expression of ASPH mRNA (PMID 37236586)
- [Cadmium Chloride results in increased abundance of Cadmium] which results in increased expression of ASPM mRNA (PMID 37236586)
- [Cadmium Chloride results in increased abundance of Cadmium] which results in increased expression of ASPSCR1 mRNA (PMID 37236586)
- [Cadmium Chloride results in increased abundance of Cadmium] which results in decreased expression of ASTE1 mRNA (PMID 37236586)
- [Cadmium Chloride results in increased abundance of Cadmium] which results in decreased expression of ASTN2 mRNA (PMID 37236586)
- [Cadmium Chloride results in increased abundance of Cadmium] which results in increased expression of ASXL1 mRNA (PMID 28111341)
- [Cadmium Chloride results in increased abundance of Cadmium] which results in increased expression of ASXL2 mRNA (PMID 28111341)
- [Cadmium Chloride results in increased abundance of Cadmium] which results in decreased expression of ATAD1 mRNA (PMID 37236586)
- [Cadmium Chloride results in increased abundance of Cadmium] which results in increased expression of ATAD1 mRNA (PMID 37325564)
- [Cadmium Chloride results in increased abundance of Cadmium] which results in decreased expression of ATAD2B mRNA (PMID 37236586)
- [Cadmium Chloride results in increased abundance of Cadmium] which results in decreased expression of ATAT1 mRNA (PMID 37325564)
- [Cadmium Chloride results in increased abundance of Cadmium] which results in decreased expression of ATF4 mRNA (PMID 37236586)
- [Cadmium Chloride results in increased abundance of Cadmium] which results in increased expression of ATF4 protein (PMID 37261864)
- [Cadmium Chloride results in increased abundance of Cadmium] which results in increased expression of ATF5 mRNA (PMID 28111341)
- [Cadmium Chloride results in increased abundance of Cadmium] which results in decreased expression of ATF6 mRNA (PMID 37236586)
- [Cadmium Chloride results in increased abundance of Cadmium] which results in increased expression of ATF6 protein (PMID 37261864)
- [Cadmium Chloride results in increased abundance of Cadmium] which results in decreased expression of ATG10 mRNA (PMID 37236586)
- [Cadmium Chloride results in increased abundance of Cadmium] which results in decreased expression of ATG13 mRNA (PMID 28111341)
- [Cadmium Chloride results in increased abundance of Cadmium] which results in decreased expression of ATG16L2 mRNA (PMID 37236586)
- [Cadmium Chloride results in increased abundance of Cadmium] which results in decreased expression of ATG2B mRNA (PMID 37236586)
- ATG5 protein affects the reaction [Cadmium results in increased cleavage of CASP3 protein] (PMID 29111403)
- ATG5 protein affects the reaction [Cadmium results in increased cleavage of PARP1 protein] (PMID 29111403)
- ATG5 protein affects the susceptibility to Cadmium (PMID 37506864)
- [Cadmium Chloride results in increased abundance of Cadmium] which results in increased expression of ATG5 mRNA (PMID 37236586)
- [Cadmium Chloride results in increased abundance of Cadmium] which results in increased expression of ATG5 protein (PMID 31862506)
- Cadmium inhibits the reaction [ATG5 protein affects the expression of KIT protein] (PMID 37506864)
- Cadmium inhibits the reaction [ATG5 protein affects the expression of ZBTB16 protein] (PMID 37506864)
- Cadmium promotes the reaction [ATG5 protein affects the expression of DDX4 protein] (PMID 37506864)
- Cadmium promotes the reaction [ATG5 protein affects the expression of RARA protein] (PMID 37506864)
- Cadmium promotes the reaction [ATG5 protein affects the expression of STRA8 protein] (PMID 37506864)
- Cadmium promotes the reaction [ATG5 protein affects the expression of SYCP3 protein] (PMID 37506864)
- Cadmium promotes the reaction [ATG5 protein affects the expression of WT1 protein] (PMID 37506864)
- [Cadmium Chloride results in increased abundance of Cadmium] which results in increased expression of ATG7 mRNA (PMID 37236586)
- [Cadmium Chloride results in increased abundance of Cadmium] which results in increased expression of ATIC mRNA (PMID 37236586)
- [Cadmium Chloride results in increased abundance of Cadmium] which results in decreased expression of ATL2 mRNA (PMID 37236586)
- [Cadmium Chloride results in increased abundance of Cadmium] which results in increased expression of ATL2 mRNA (PMID 37325564)
- [Cadmium Chloride results in increased abundance of Cadmium] which results in increased expression of ATOSA mRNA (PMID 37236586)
- [Cadmium Chloride results in increased abundance of Cadmium] which results in decreased expression of ATOSB mRNA (PMID 37325564)
- [Cadmium Chloride results in increased abundance of Cadmium] which results in decreased expression of ATP11A mRNA (PMID 37236586)
- [Cadmium Chloride results in increased abundance of Cadmium] which results in increased expression of ATP11A mRNA (PMID 28111341)
- [Cadmium Chloride results in increased abundance of Cadmium] which results in decreased expression of ATP11B mRNA (PMID 37236586)
- [Cadmium Chloride results in increased abundance of Cadmium] which results in decreased expression of ATP1B1 mRNA (PMID 37236586)
- [Cadmium Chloride results in increased abundance of Cadmium] which results in increased expression of ATP1B2 mRNA (PMID 33387572)
- benzyloxycarbonylleucyl-leucyl-leucine aldehyde inhibits the reaction [Cadmium results in decreased expression of ATP2A2 protein] (PMID 36983052)
- [Cadmium Chloride results in increased abundance of Cadmium] which results in decreased expression of ATP2A2 mRNA (PMID 37236586)
- NPS R-467 inhibits the reaction [Cadmium results in decreased expression of ATP2A2 protein] (PMID 36983052)
- [Cadmium Chloride results in increased abundance of Cadmium] which results in increased expression of ATP2B4 mRNA (PMID 37236586)
- [Cadmium Chloride results in increased abundance of Cadmium] which results in increased oxidation of ATP5A1 protein (PMID 30529385)
- [Cadmium Chloride results in increased abundance of Cadmium] which results in increased oxidation of ATP5C1 protein (PMID 30529385)
- [Cadmium Chloride results in increased abundance of Cadmium] which results in increased expression of ATP5MC1 mRNA (PMID 37236586)
- [Cadmium Chloride results in increased abundance of Cadmium] which results in increased expression of ATP5PD mRNA (PMID 37236586)
- TFE3 protein affects the reaction [Cadmium results in increased expression of ATP6V0D1 mRNA] (PMID 30324847)
- Acetylcysteine affects the reaction [NFE2L2 protein affects the reaction [Cadmium results in increased expression of ATP6V0D2 mRNA]] (PMID 38896780)
- Acetylcysteine inhibits the reaction [Cadmium results in increased expression of ATP6V0D2 mRNA] (PMID 38896780)
- [Cadmium Chloride results in increased abundance of Cadmium] which results in increased expression of ATP6V0D2 mRNA (PMID 37325564)
- mitoquinone affects the reaction [NFE2L2 protein affects the reaction [Cadmium results in increased expression of ATP6V0D2 mRNA]] (PMID 38896780)
- NFE2L1 protein affects the reaction [NFE2L2 protein affects the reaction [Cadmium results in increased expression of ATP6V0D2 mRNA]] (PMID 38896780)
- NFE2L2 protein affects the reaction [Cadmium results in increased expression of ATP6V0D2 mRNA] (PMID 38896780)
- NFE2L2 protein inhibits the reaction [Cadmium results in increased expression of ATP6V0D2 mRNA] (PMID 38896780)
- TFE3 protein affects the reaction [Cadmium results in increased expression of ATP6V1C1 mRNA] (PMID 30324847)
- [Cadmium Chloride results in increased abundance of Cadmium] which results in increased expression of ATP6V1H mRNA (PMID 37325564)
- [Cadmium Chloride results in increased abundance of Cadmium] which results in increased expression of ATP7B mRNA (PMID 37236586)
- [Cadmium Chloride results in increased abundance of Cadmium] which results in increased expression of ATP8A1 mRNA (PMID 37236586)
- [Cadmium Chloride results in increased abundance of Cadmium] which results in increased expression of ATP8B1 mRNA (PMID 37325564)
- [Cadmium Chloride results in increased abundance of Cadmium] which results in decreased expression of ATP8B4 mRNA (PMID 37236586)
- [Cadmium Chloride results in increased abundance of Cadmium] which results in increased expression of ATP9A mRNA (PMID 37236586)
- [Cadmium Chloride results in increased abundance of Cadmium] which results in increased expression of ATPAF2 mRNA (PMID 37236586)
- [Cadmium Chloride results in increased abundance of Cadmium] which results in increased expression of ATXN1 mRNA (PMID 28111341)
- [Cadmium Chloride results in increased abundance of Cadmium] which results in decreased expression of ATXN2L mRNA (PMID 37236586, 37325564)
- [Cadmium Chloride results in increased abundance of Cadmium] which results in increased expression of ATXN7L3 mRNA (PMID 37236586)
- [Cadmium Chloride results in increased abundance of Cadmium] which results in increased expression of AUP1 mRNA (PMID 37236586)
- [Cadmium Chloride results in increased abundance of Cadmium] which results in decreased expression of AVIL mRNA (PMID 37325564)
- [Cadmium Chloride results in increased abundance of Cadmium] which results in decreased expression of AVL9 mRNA (PMID 28111341, 37236586)
- [Cadmium Chloride results in increased abundance of Cadmium] which results in decreased expression of AVPR1A mRNA (PMID 37236586)
- [Cadmium Chloride results in increased abundance of Cadmium] which results in decreased expression of AXIN1 mRNA (PMID 28111341)
- [Cadmium Chloride results in increased abundance of Cadmium] which results in increased expression of AXL mRNA (PMID 37236586)
- [Cadmium Chloride results in increased abundance of Cadmium] which results in decreased expression of AZIN1 mRNA (PMID 28111341)
- [Cadmium Chloride results in increased abundance of Cadmium] which results in increased expression of AZIN1 mRNA (PMID 37236586, 37325564)
- [Cadmium Chloride results in increased abundance of Cadmium] which results in decreased expression of B2M mRNA (PMID 37236586)
- [Cadmium Chloride results in increased abundance of Cadmium] which results in increased expression of B3GALNT1 mRNA (PMID 37325564)
- [Cadmium Chloride results in increased abundance of Cadmium] which results in increased expression of B3GALT1 mRNA (PMID 37236586)
- [Cadmium Chloride results in increased abundance of Cadmium] which results in decreased expression of B3GNT2 mRNA (PMID 37236586)
- [Cadmium Chloride results in increased abundance of Cadmium] which results in decreased expression of B3GNT9 mRNA (PMID 28111341)
- [Cadmium Chloride results in increased abundance of Cadmium] which results in increased expression of BABAM1 mRNA (PMID 37236586)
- [Cadmium Chloride results in increased abundance of Cadmium] which results in increased expression of BACE2 mRNA (PMID 37236586)
- [Cadmium Chloride results in increased abundance of Cadmium] which results in increased expression of BACH1 mRNA (PMID 37236586)
- Cadmium inhibits the reaction [BACH1 protein results in decreased expression of HMOX1 mRNA] (PMID 14504288)
- leptomycin B inhibits the reaction [Cadmium results in decreased activity of BACH1 protein] (PMID 14504288)
- SB 203580 inhibits the reaction [Cadmium results in decreased activity of BACH1 protein] (PMID 14504288)
- U 0126 inhibits the reaction [Cadmium results in decreased activity of BACH1 protein] (PMID 14504288)
- [Cadmium Chloride results in increased abundance of Cadmium] which results in decreased expression of BACH2 mRNA (PMID 37236586)
- Cadmium inhibits the reaction [MAFK protein affects the localization of BACH2 protein] (PMID 14504288)
- [Cadmium Chloride results in increased abundance of Cadmium] which results in increased expression of BAG2 mRNA (PMID 37325564)
- [Cadmium Chloride results in increased abundance of Cadmium] which results in decreased expression of BAG3 mRNA (PMID 37236586)
- [Cadmium Chloride results in increased abundance of Cadmium] which results in decreased expression of BAG5 mRNA (PMID 37236586)
- [Cadmium Chloride results in increased abundance of Cadmium] which results in decreased expression of BAIAP2 mRNA (PMID 37236586)
- [Cadmium Chloride results in increased abundance of Cadmium] which results in decreased expression of BATF3 mRNA (PMID 37325564)
- 2-(2-amino-3-methoxyphenyl)-4H-1-benzopyran-4-one inhibits the reaction [Cadmium results in increased expression of BAX protein] (PMID 28286268)
- [Cadmium Chloride results in increased abundance of Cadmium] which results in increased expression of BAX protein (PMID 33359024)
- MT2A protein inhibits the reaction [Cadmium results in increased cleavage of BAX protein] (PMID 29982767)
- Resveratrol inhibits the reaction [Cadmium results in increased expression of BAX protein] (PMID 28286268)
- [Cadmium Chloride results in increased abundance of Cadmium] which results in increased expression of BAZ1B mRNA (PMID 37236586)
- [Cadmium Chloride results in increased abundance of Cadmium] which results in decreased expression of BBC3 mRNA (PMID 37325564)
- [Cadmium Chloride results in increased abundance of Cadmium] which results in decreased expression of BBIP1 mRNA (PMID 28111341)
- [Cadmium Chloride results in increased abundance of Cadmium] which results in decreased expression of BBLN mRNA (PMID 28111341)
- [Cadmium Chloride results in increased abundance of Cadmium] which results in increased expression of BBLN mRNA (PMID 37236586)
- [Cadmium Chloride results in increased abundance of Cadmium] which results in decreased expression of BBX mRNA (PMID 37236586)
- [Cadmium Chloride results in increased abundance of Cadmium] which results in decreased expression of BCAM mRNA (PMID 37325564)
- [Cadmium Chloride results in increased abundance of Cadmium] which results in increased expression of BCAP29 mRNA (PMID 37325564)
- [Cadmium Chloride results in increased abundance of Cadmium] which results in increased expression of BCAP31 mRNA (PMID 37236586)
- [Cadmium Chloride results in increased abundance of Cadmium] which results in increased expression of BCAR1 mRNA (PMID 37236586)
- [Cadmium Chloride results in increased abundance of Cadmium] which results in decreased expression of BCAR3 mRNA (PMID 37236586)
- [Cadmium Chloride results in increased abundance of Cadmium] which affects the expression of BCAS2 mRNA (PMID 37236586)
- [Cadmium Chloride results in increased abundance of Cadmium] which results in increased expression of BCAT2 mRNA (PMID 37236586)
- [Cadmium Chloride results in increased abundance of Cadmium] which results in increased expression of BCL11A mRNA (PMID 28111341)
- 2-(2-amino-3-methoxyphenyl)-4H-1-benzopyran-4-one inhibits the reaction [Cadmium results in decreased expression of BCL2 protein] (PMID 28286268)
- Acetylcysteine inhibits the reaction [[Cadmium Chloride results in increased abundance of Cadmium] which results in decreased expression of BCL2 mRNA] (PMID 30796935)
- Acetylcysteine inhibits the reaction [[Cadmium Chloride results in increased abundance of Cadmium] which results in decreased expression of BCL2 protein] (PMID 30796935)
- Acetylcysteine inhibits the reaction [Cadmium results in decreased expression of BCL2 mRNA] (PMID 32058163)
- Acetylcysteine inhibits the reaction [Cadmium results in decreased expression of BCL2 protein] (PMID 32058163)
- [Cadmium Chloride results in increased abundance of Cadmium] which affects the expression of BCL2 protein (PMID 33359024)
- [Cadmium Chloride results in increased abundance of Cadmium] which results in decreased expression of BCL2 mRNA (PMID 30796935, 37236586)
- [Cadmium Chloride results in increased abundance of Cadmium] which results in decreased expression of BCL2 protein (PMID 30796935)
- Resveratrol inhibits the reaction [Cadmium results in decreased expression of BCL2 protein] (PMID 28286268)
- Selenium inhibits the reaction [Cadmium results in decreased expression of BCL2 mRNA] (PMID 32058163)
- Selenium inhibits the reaction [Cadmium results in decreased expression of BCL2 protein] (PMID 32058163)
- [Cadmium Chloride results in increased abundance of Cadmium] which results in decreased expression of BCL2L1 mRNA (PMID 37236586)
- [Cadmium Chloride results in increased abundance of Cadmium] which results in decreased expression of BCL2L11 mRNA (PMID 37236586)
- [Cadmium Chloride results in increased abundance of Cadmium] which results in decreased expression of BCL2L12 mRNA (PMID 37325564)
- [Cadmium Chloride results in increased abundance of Cadmium] which results in increased expression of BCL2L12 mRNA (PMID 37236586)
- [Cadmium Chloride results in increased abundance of Cadmium] which affects the expression of BCL3 mRNA (PMID 37236586)
- [Cadmium Chloride results in increased abundance of Cadmium] which results in increased expression of BCL7A mRNA (PMID 37236586)
- [Cadmium Chloride results in increased abundance of Cadmium] which results in decreased expression of BCL7B mRNA (PMID 37236586)
- [Cadmium Chloride results in increased abundance of Cadmium] which affects the expression of BCL9L mRNA (PMID 37236586)
- [Cadmium Chloride results in increased abundance of Cadmium] which results in increased expression of BCL9L mRNA (PMID 37236586)
- [Cadmium Chloride results in increased abundance of Cadmium] which affects the expression of BCLAF1 mRNA (PMID 28111341)
- [Cadmium Chloride results in increased abundance of Cadmium] which results in decreased expression of BCLAF1 mRNA (PMID 37236586)
- [Cadmium Chloride results in increased abundance of Cadmium] which results in increased expression of BCO1 mRNA (PMID 37325564)
- [Cadmium Chloride results in increased abundance of Cadmium] which results in decreased expression of BCR mRNA (PMID 37236586)
- [Cadmium Chloride results in increased abundance of Cadmium] which results in increased expression of BCR mRNA (PMID 28111341)
- [Cadmium Chloride results in increased abundance of Cadmium] which results in increased expression of BCS1L mRNA (PMID 37236586)
- [Cadmium Chloride results in increased abundance of Cadmium] which results in decreased expression of BDNF protein (PMID 32735850)
- [Cadmium results in decreased transport of Calcium] inhibits the reaction [Oxygen deficiency results in increased secretion of BDNF protein] (PMID 16553631)
- Curcumin inhibits the reaction [[Cadmium Chloride results in increased abundance of Cadmium] which results in decreased expression of BDNF protein] (PMID 32735850)
- Pioglitazone inhibits the reaction [[Cadmium Chloride results in increased abundance of Cadmium] which results in decreased expression of BDNF protein] (PMID 32735850)
- [Cadmium Chloride results in increased abundance of Cadmium] which results in increased expression of BECN1 protein (PMID 31862506, 37022104)
- Chloroquine promotes the reaction [[Cadmium Chloride results in increased abundance of Cadmium] which results in increased expression of BECN1 protein] (PMID 31862506)
- FOXO3 affects the reaction [Cadmium results in increased expression of BECN1 mRNA] (PMID 27492225)
- Polystyrenes promotes the reaction [[Cadmium Chloride results in increased abundance of Cadmium] which results in increased expression of BECN1 protein] (PMID 37022104)
- [Cadmium Chloride results in increased abundance of Cadmium] which results in decreased expression of BFAR mRNA (PMID 37325564)
- Letrozole affects the reaction [Cadmium affects the expression of BFSP2 mRNA] (PMID 35236366)
- [Cadmium Chloride results in increased abundance of Cadmium] which results in increased expression of BHLHE40 mRNA (PMID 37236586)
- [Cadmium Chloride results in increased abundance of Cadmium] which results in decreased expression of BHMT mRNA (PMID 37236586)
- [Cadmium Chloride results in increased abundance of Cadmium] which results in increased expression of BICRA mRNA (PMID 28111341)
- [Cadmium Chloride results in increased abundance of Cadmium] which results in decreased expression of BLCAP mRNA (PMID 37236586)
- [Cadmium Chloride results in increased abundance of Cadmium] which results in increased expression of BLK mRNA (PMID 37236586)
- [Cadmium Chloride results in increased abundance of Cadmium] which results in decreased expression of BLM mRNA (PMID 37236586)
- [Cadmium Chloride results in increased abundance of Cadmium] which results in increased expression of BLOC1S1 mRNA (PMID 37236586)
- [Cadmium Chloride results in increased abundance of Cadmium] which results in decreased expression of BLTP1 mRNA (PMID 37236586)
- [Cadmium Chloride results in increased abundance of Cadmium] which results in increased expression of BLTP3A mRNA (PMID 37236586)
- [Cadmium Chloride results in increased abundance of Cadmium] which results in increased expression of BLVRB mRNA (PMID 37236586)
- [Cadmium Chloride results in increased abundance of Cadmium] which results in decreased expression of BMAL1 mRNA (PMID 37236586)
- [Cadmium Chloride results in increased abundance of Cadmium] which results in increased expression of BMF mRNA (PMID 37236586)
- [Cadmium Chloride results in increased abundance of Cadmium] which results in decreased expression of BMI1 mRNA (PMID 37236586)
- [Cadmium Chloride results in increased abundance of Cadmium] which results in increased expression of BMP2K mRNA (PMID 28111341)
- [Cadmium Chloride results in increased abundance of Cadmium] which results in increased expression of BMP3 mRNA (PMID 28111341)
- [Cadmium Chloride results in increased abundance of Cadmium] which results in decreased expression of BMP6 mRNA (PMID 33387572)
- [Cadmium Chloride results in increased abundance of Cadmium] which results in increased expression of BMP6 mRNA (PMID 37236586)
- [Cadmium Chloride results in increased abundance of Cadmium] which results in decreased expression of BMP7 mRNA (PMID 36114956)
- [Cadmium Chloride results in increased abundance of Cadmium] which results in increased expression of BMP7 mRNA (PMID 33387572)
- [Cadmium Chloride results in increased abundance of Cadmium] which results in decreased expression of BMPER mRNA (PMID 37325564)
- [Cadmium Chloride results in increased abundance of Cadmium] which results in decreased expression of BPGM mRNA (PMID 37325564)
- [Cadmium Chloride results in increased abundance of Cadmium] which results in decreased expression of BPIFB9A mRNA (PMID 28111341)
- [Cadmium Chloride results in increased abundance of Cadmium] which results in decreased expression of BPNT2 mRNA (PMID 37236586)
- [Cadmium Chloride results in increased abundance of Cadmium] which results in decreased expression of BPTF mRNA (PMID 37236586)
- [Cadmium Chloride results in increased abundance of Cadmium] which results in decreased expression of BRAF mRNA (PMID 37236586)
- [Cadmium Chloride results in increased abundance of Cadmium] which results in decreased expression of BRAP mRNA (PMID 28111341)
- [Cadmium Chloride results in increased abundance of Cadmium] which results in increased expression of BRCA1 mRNA (PMID 37236586)
- [Cadmium Chloride results in increased abundance of Cadmium] which results in decreased expression of BRD2 mRNA (PMID 37236586)
- [Cadmium Chloride results in increased abundance of Cadmium] which affects the expression of BRD3 mRNA (PMID 28111341)
- [Cadmium Chloride results in increased abundance of Cadmium] which results in increased expression of BRD8 mRNA (PMID 28111341)
- [Cadmium Chloride results in increased abundance of Cadmium] which results in decreased expression of BRF1 mRNA (PMID 37325564)
- [Cadmium Chloride results in increased abundance of Cadmium] which results in increased expression of BRINP2 mRNA (PMID 37325564)
- [Cadmium Chloride results in increased abundance of Cadmium] which results in increased expression of BRIP1 mRNA (PMID 37236586)
- [Cadmium Chloride results in increased abundance of Cadmium] which results in increased expression of BRIP1OS mRNA (PMID 37236586)
- [Cadmium Chloride results in increased abundance of Cadmium] which affects the expression of BRME1 mRNA (PMID 28111341)
- [Cadmium Chloride results in increased abundance of Cadmium] which results in increased expression of BROX mRNA (PMID 37236586)
- [Cadmium Chloride results in increased abundance of Cadmium] which affects the expression of BRPF1 mRNA (PMID 28111341)
- [Cadmium Chloride results in increased abundance of Cadmium] which results in increased expression of BRPF3 mRNA (PMID 37236586)
- [Cadmium Chloride results in increased abundance of Cadmium] which affects the expression of BRSK2 mRNA (PMID 28111341)
- [Cadmium Chloride results in increased abundance of Cadmium] which results in decreased expression of BRWD1 mRNA (PMID 37236586)
- [Cadmium Chloride results in increased abundance of Cadmium] which results in decreased expression of BSCL2 mRNA (PMID 37236586)
- [Cadmium Chloride results in increased abundance of Cadmium] which results in decreased expression of BSDC1 mRNA (PMID 37325564)
- [Cadmium Chloride results in increased abundance of Cadmium] which results in increased expression of BSG mRNA (PMID 37236586)
- [Cadmium Chloride results in increased abundance of Cadmium] which results in decreased expression of BST2 mRNA (PMID 37325564)
- [Cadmium Chloride results in increased abundance of Cadmium] which results in decreased expression of BTAF1 mRNA (PMID 37236586)
- [Cadmium Chloride results in increased abundance of Cadmium] which results in increased expression of BTBD10 mRNA (PMID 37236586)
- [Cadmium Chloride results in increased abundance of Cadmium] which results in decreased expression of BTBD6 mRNA (PMID 28111341)
- [Cadmium Chloride results in increased abundance of Cadmium] which affects the expression of BTBD9 mRNA (PMID 28111341)
- [Cadmium Chloride results in increased abundance of Cadmium] which results in decreased expression of BTBD9 mRNA (PMID 37236586)
- [Cadmium Chloride results in increased abundance of Cadmium] which results in decreased expression of BTG1 mRNA (PMID 37236586)
- [Cadmium Chloride results in increased abundance of Cadmium] which results in decreased expression of BTG2 mRNA (PMID 37236586)
- [Cadmium Chloride results in increased abundance of Cadmium] which results in increased expression of BTK mRNA (PMID 37236586)
- [Cadmium Chloride results in increased abundance of Cadmium] which results in increased expression of BTNL9 mRNA (PMID 37236586)
- [Cadmium Chloride results in increased abundance of Cadmium] which results in increased expression of BUB3 mRNA (PMID 37236586)
- [Cadmium Chloride results in increased abundance of Cadmium] which results in decreased expression of BUD23 mRNA (PMID 37236586)
- [Cadmium Chloride results in increased abundance of Cadmium] which results in decreased expression of BUD31 mRNA (PMID 28111341)
- [Cadmium Chloride results in increased abundance of Cadmium] which affects the expression of C1GALT1C1 mRNA (PMID 37236586)
- [Cadmium Chloride results in increased abundance of Cadmium] which results in increased expression of C1QB mRNA (PMID 37236586)
- [Cadmium Chloride results in increased abundance of Cadmium] which results in decreased expression of C1QTNF3 mRNA (PMID 37325564)
- [Cadmium Chloride results in increased abundance of Cadmium] which results in decreased expression of C1S2 mRNA (PMID 37236586)
- [Cadmium Chloride results in increased abundance of Cadmium] which results in increased expression of C2CD2 mRNA (PMID 37236586)
